PDE3B signalling
Signed pathway graph from Reactome. Organism: Homo sapiens.
Genes (1): PDE3B

ATP activates or gives rise to (+) PDE3B; ADP
PDE3B activates or gives rise to (+) AMP; PDE3B; ADP
H2O activates or gives rise to (+) AMP
PIP3:PKB complex activates or gives rise to (+) ADP
cAMP activates or gives rise to (+) AMP